Gln-B (cpd27159) in ModelSEED biochemistry

Synonyms: a PII protein

MetaCyc Gln-B

Formed in:
- H2O + URIDYLYL-PROTEIN-PII <=> UMP + Gln-B (rxn47127)
Consumed in:
- UTP + Gln-B <=> PPi + URIDYLYL-PROTEIN-PII (rxn27431, EC 2.7.7.59)